Dissecting the Transcriptional Response to Elicitors in Vitis vinifera Cells
Dissecting the Transcriptional Response to Elicitors in Vitis vinifera Cells. Lorena Almagro, et al. PLoS One. 2014;9(10):e109777. PMC4196943, F5

Enzyme abbreviations: 4CL, 4-coumarate CoA ligase; ACC, acetyl-CoA carboxylase; C4H, cinnamate-4-hydroxylase; CHI, chalcone isomerase; CM, chorismate mutase; CS, chorismate synthase; DAHP synthase, 3-deoxy-D-arabino-heptulosonate 7-phosphate synthase; DHD, dehydroquinate dehydratase; DHQS, 3-dehydroquinate synthase; PAL, phenylalanine ammonia lyase; PDT, prephenate dehydratase; PEPC, phosphoenolpyruvate carboxylase; SDH, shikimate dehydrogenase; SK, shikimate kinase; STS, stilbene synthase.

Text mining of the figure suggests these Homo sapiens genes: PEPC, VIT, CS, STS
